2-acyl-4-prenylphloroglucinol 6-prenyltransferase
Rhea reaction RHEA:51780

Enzyme classification: EC 2.5.1.137, 2-acyl-4-prenylphloroglucinol 6-prenyltransferase
Equation: 4-prenylphlormethylbutanophenone + dimethylallyl diphosphate = deoxyadlupulone + diphosphate
Left side:
- 4-prenylphlormethylbutanophenone [2-(2-methylbutanoyl)-4-prenylphloroglucinol]: CHEBI:134340; formula C16H22O4, charge 0; SMILES CCC(C)C(=O)c1c(O)cc(O)c(CC=C(C)C)c1O
- dimethylallyl diphosphate [prenyl diphosphate(3−)]: CHEBI:57623; formula C5H9O7P2, charge -3; SMILES CC(C)=CCOP(=O)([O-])OP(=O)([O-])[O-]
Right side:
- deoxyadlupulone: CHEBI:134354; formula C21H30O4, charge 0; SMILES CCC(C)C(=O)c1c(O)c(CC=C(C)C)c(O)c(CC=C(C)C)c1O
- diphosphate [diphosphate(3−)]: CHEBI:33019; formula HO7P2, charge -3; SMILES O=P([O-])([O-])OP(=O)([O-])O
Reaction SMILES (left to right): CCC(C)C(=O)C1=C(O)C=C(O)C(CC=C(C)C)=C1O.CC(C)=CCOP(=O)([O-])OP(=O)([O-])[O-]>>CCC(C)C(=O)C1=C(O)C(CC=C(C)C)=C(O)C(CC=C(C)C)=C1O.O=P([O-])([O-])OP(=O)([O-])O
Status: approved, chemically balanced.
Cross-references: MetaCyc RXN-18445
Specific form of: a 2-acyl-4-prenylphloroglucinol + dimethylallyl diphosphate = a 2-acyl-4,6-diprenylphloroglucinol + diphosphate (RHEA:51756)

Literature: PMID:25564559
